Tulp3 (MGI:MGI:1329045)
Organism: Mus musculus
Type: Gene Ontology causal activity model

Annotated activities:
- Tulp3 has G protein-coupled receptor binding [PMID 28154160]
- Tulp3 has intraciliary transport particle A binding [PMID 28154160]
- Tulp3 acts causally upstream of or within brain development (occurs in future brain) [PMID 11406614]
- Tulp3 acts causally upstream of or within neural tube closure [PMID 19223390]
- Tulp3 acts causally upstream of or within regulation of G protein-coupled receptor signaling pathway [PMID 28154160]
- Tulp3 acts causally upstream of or within neural tube formation (occurs in neural tube) [PMID 11406614]
- Tulp3 acts causally upstream of or within central nervous system neuron differentiation [PMID 19286674]
- Tulp3 acts causally upstream of or within bronchus morphogenesis [PMID 19286674]
- Tulp3 acts causally upstream of or within protein localization to cilium (input Pkd2) [PMID 28154160]
- Tulp3 acts causally upstream of or within embryonic digit morphogenesis [PMID 19286674]
- Tulp3 acts causally upstream of or within protein localization to cilium (input Gpr161) [PMID 28154160]
- Tulp3 acts causally upstream of or within dorsal/ventral neural tube patterning [PMID 19286674]
- Tulp3 acts causally upstream of or within protein localization to cilium (input polycystin complex) [PMID 28154160]
- Tulp3 acts causally upstream of or within anterior/posterior pattern specification (occurs in limb) [PMID 19334287]
- Tulp3 acts causally upstream of or within negative regulation of smoothened signaling pathway (occurs in forelimb bud) [PMID 19334287]
- Tulp3 acts causally upstream of or within protein localization to cilium (input Drd1) [PMID 28154160]
- Tulp3 acts causally upstream of or within bone development (occurs in axial skeleton) [PMID 11406614]
- Tulp3 acts causally upstream of or within embryonic digit morphogenesis (occurs in limb digit) [PMID 19334287]
- Tulp3 acts causally upstream of or within neural tube development [PMID 19286674]
- Tulp3 acts causally upstream of or within regulation of smoothened signaling pathway [PMID 19286674]
- Tulp3 acts causally upstream of or within negative regulation of smoothened signaling pathway (part of dorsal/ventral neural tube patterning; occurs in neural tube) [PMID 19334287]
- Tulp3 acts causally upstream of or within ganglion development (occurs in dorsal root ganglion) [PMID 11406614]
- Tulp3 acts causally upstream of or within protein localization to cilium (input Smo) [PMID 27727273]
- Tulp3 acts causally upstream of or within embryonic neurocranium morphogenesis [PMID 19286674]
- Tulp3 acts causally upstream of or within embryonic camera-type eye development [PMID 19286674]
- Tulp3 acts causally upstream of or within brain development [PMID 19286674]
- Tulp3 acts causally upstream of or within smoothened signaling pathway (part of dorsal/ventral neural tube patterning; occurs in neural tube) [PMID 19223390]
- Tulp3 acts causally upstream of or within protein localization to cilium (input Pkhd1) [PMID 28154160]
- Tulp3 acts causally upstream of or within negative regulation of smoothened signaling pathway [PMID 19223390]
- Tulp3 acts causally upstream of or within negative regulation of smoothened signaling pathway (part of spinal cord dorsal/ventral patterning) [PMID 19286674]
- Tulp3 acts causally upstream of or within protein localization to cilium [PMID 28154160]
- Tulp3 acts causally upstream of or within negative regulation of smoothened signaling pathway (occurs in head) [PMID 19334287]
- Tulp3 acts causally upstream of or within limb development [PMID 19223390]
- Tulp3 has protein-containing complex binding [GO_REF:0000008]
Other statements:
- Tulp3 (located in 9+0 non-motile cilium) [GO_REF:0000008]
- Tulp3 (located in axoneme) [PMID 19286674]
- Tulp3 (located in ciliary base) [GO_REF:0000008]
- Tulp3 (located in cilium) [PMID 19286674]
- Tulp3 (located in plasma membrane) [PMID 28154160]